MNXR123443: RXN1F-164.c

Reaction: Gibberellin A9 + 2 CO2 + succinate = 2-oxoglutarate + gibberellin A24 + O2
Not balanced or not checked.
EC numbers: 1.14.11; 1.14.11.-

The same reaction in each source database:
- MetaCyc RXN1F-164: gibberellin A24 + dioxygen + 2-oxoglutarate => H+ + gibberellin A9 + 2 CO2 + succinate
- ModelSEED rxn26511 (RXN1F-164.c): O2 + 2-Oxoglutarate + Gibberellin A24 = 2 CO2 + Succinate + H+ + Gibberellin A9
